Vps13a (MGI:MGI:2444304)
GO-CAM causal activity model. Organism: Mus musculus.

Annotated activities:
- Vps13a acts causally upstream of or within locomotory behavior [mutant phenotype: PMID 15686477]
- Vps13a acts causally upstream of or within flagellated sperm motility [mutant phenotype: PMID 29928881]
- Vps13a has no recorded molecular function [no data found: GO_REF:0000015]
- Vps13a acts causally upstream of or within nervous system development [mutant phenotype: PMID 15686477]
- Vps13a acts causally upstream of or within sperm mitochondrion organization (occurs in sperm mitochondrial sheath) [mutant phenotype: PMID 29928881]
- Vps13a acts causally upstream of or within social behavior [mutant phenotype: PMID 15686477]
Other statements:
- Vps13a (located in dense core granule (part of brain)) [direct assay: PMID 22366033]
- Vps13a (located in sperm midpiece) [direct assay: PMID 29928881]